EC 2.4.1.80: ceramide glucosyltransferase (BRENDA) (part 5 of 5)
Reaction: UDP-glucose + an N-acylsphingosine = UDP + a D-glucosyl-N-acylsphingosine

Subunits:
- x * 38000, SDS-PAGE; Homo sapiens [Marks 1999]
- x * 38000, native and recombinant enzyme, SDS-PAGE; Rattus norvegicus [Marks 1999]
- x * 448530, amino acid sequence determination; Homo sapiens [Ichikawa 1996, Shayman 2000]
- x * 45000, SDS-PAGE; Rattus norvegicus [Ichikawa 1998]
- x * 60000-66000, SDS-PAGE; Rattus norvegicus [Paul 1996]

Molecular weight:
- C- and N-terminal amino acid sequences; Homo sapiens, Rattus norvegicus [Marks 1999]
- amino acid sequence; Homo sapiens, Cricetulus griseus [Ichikawa 1996, Saito 2002]
- amino acid sequence alignment; Mus musculus, Rattus norvegicus, Caenorhabditis elegans, Homo sapiens [Ichikawa 1998]
- amino acid sequence of conserved D1,D2,D3,QXXRW motif; Rattus norvegicus [Marks 2001]
- enzyme forms dimeric or oligomeric complexes with another protein in the Golgi membrane vivo, topology; Homo sapiens, Rattus norvegicus [Marks 1999, Marks 2000]
- partial amino acid sequence alignment; Homo sapiens, Rattus norvegicus [Wu 1999]
- signal anchor domain, glycosylation site; Cricetulus griseus [Saito 2002]
- type III membrane protein structure with N-terminal signal-anchor sequence and a long cytoplasmic tail; Rattus norvegicus, Homo sapiens [Ichikawa 1998]
- 38000 Da (x * 38000, SDS-PAGE); Homo sapiens [Marks 1999]
- 38000 Da (x * 38000, native and recombinant enzyme, SDS-PAGE); Rattus norvegicus [Marks 1999]
- 448530 Da (x * 448530, amino acid sequence determination); Homo sapiens [Ichikawa 1996, Shayman 2000]
- 45000 Da (x * 45000, SDS-PAGE); Rattus norvegicus [Ichikawa 1998]
- 66000 Da (sedimentation in a glycerol gradient); Rattus norvegicus [Ichikawa 1998]

pH optimum:
- sharp fall of activity below and above pH 6.5; Sus scrofa [Coste 1985]
- 6.4-6.5 (MES or Tris-maleate buffer); Rattus norvegicus [Matsuo 1992]
- 6.5; Sus scrofa [Coste 1985]
- 6.5 (assay at); Sus scrofa, Mus musculus [Durieux 1990, Chujor 1998]
- 7 (assay at); Gallus gallus, Cavia porcellus, Homo sapiens, Rattus norvegicus, Sus scrofa, Ovis aries [Basu 1973]
- 7.4; Mus musculus, Homo sapiens [Shukla 1990, Wu 1999, Shayman 2000, Marks 2000]
- 7.4 (assay at); Rattus norvegicus, Plasmodium falciparum, Homo sapiens [Wu 1999, Marks 2000, Marks 2001, Couto 2004, Dbaibo 2007]
- 7.5 (assay at); Homo sapiens [Ichikawa 1996, Niino 2013]
- 7.8; Raphanus sativus [Nakayama 1995]
- 7.8 (assay at); Homo sapiens [Gouaze 2004]
- 7.8 (liver); Mus musculus [Vunnam 1979]
- 8 (assay at); Gossypium arboreum [Hillig 2003]
- 8.2 (brain); Mus musculus [Vunnam 1979]

pH range:
- 7-8.5; Raphanus sativus [Nakayama 1995]

Temperature optimum:
- 25-32 °C (assay at); Drosophila melanogaster [Kohyama-Koganeya 2004]
- 30 °C; Raphanus sativus [Nakayama 1995]
- 30 °C (assay at); Gallus gallus, Cavia porcellus, Homo sapiens, Rattus norvegicus, Sus scrofa, Ovis aries, Gossypium arboreum [Basu 1973, Ichikawa 1996, Hillig 2003, Niino 2013]
- 37 °C (assay at); Mus musculus, Sus scrofa, Homo sapiens, Rattus norvegicus, Plasmodium falciparum [Shukla 1990, Durieux 1990, Chujor 1998, Wu 1999, Shayman 2000, Marks 2000, Marks 2001, Couto 2004, Gouaze 2004, Dbaibo 2007]

Temperature range:
- 15-40 °C; Raphanus sativus [Nakayama 1995]

Stability:
- brain enzyme, half-life: 50 min at various temperatures; Mus musculus [Vunnam 1979]
- glycerol stabilizes; Rattus norvegicus [Wu 1999]
- labile enzyme; Rattus norvegicus [Marks 1999]
- NAD+ stabilizes; Mus musculus [Shukla 1990]
- no loss of activity during freezing and subsequent thawing; Mus musculus [Chujor 1998]

Storage:
- -70°C, 0.2 M MOPS, 0.25 M sucrose, pH 6.5, stable for more than 3 months; Mus musculus [Chujor 1998]
- -70°C, enzyme in intact kidneys is stable for at least 90 days; Mus musculus [Shukla 1990]
- 4°C, enzyme in intact kidneys, 53% loss of activity after overnight storage; Mus musculus [Shukla 1990]

Cloning:
- cloning and transient expression in GM-95 cell line, mutant cell line containing no enzyme activity, derived from melanoma mutant cell line B16, DNA sequence determination and analysis; Homo sapiens, Caenorhabditis elegans [Ichikawa 1996, Ichikawa 1998, Shayman 2000]
- cloning from CHO cell line K1, overexpression in GM3-mutant CHO cell line Z65, DNA and amino acid sequence determination; Cricetulus griseus [Saito 2002]
- cloning from rat brain genetic library and expression in Escherichia coli BL21(DE3); Rattus norvegicus [Wu 1999, Marks 2000]
- cloning of wild-type and construction of knock-out mutant, functional expression in Saccharomyces cerevisiae strain 334, expression of wild-type leads to accumulation of beta-D-glucopyranosyl ceramides, absent in wild-type Saccharomyces cerevisiae, knock-out mutation is not lethal; Candida albicans [Leipelt 2000]
- expressed as recombinant protein; Mus musculus [Wennekes 2009]
- expressed in different drug-resistant human cancer cell lines; Homo sapiens [Gupta 2010]
- expressed in GM95 cells deficient in glycosphingolipids; Caenorhabditis elegans [Nomura 2011]
- expressed in PC12 cells; Homo sapiens [Crespo 2008]
- expression in an enzyme-deficient strain of Pichia pastoris; Homo sapiens [Hillig 2005]
- expression in MCF-7 cell; Homo sapiens [Wegner 2018]
- expression in Saccharomyces cerevisiae; Cryptococcus neoformans [Rittershaus 2006]
- expression of enzyme gene in antisense orientation, two-hybrid system: coexpression with the reticulon RTN family, interaction especially with RTN-1C; Homo sapiens [Di Sano 2003]
- expression of wild-type and mutants in Escherichia coli BL21(DE3); Rattus norvegicus [Marks 2001]
- functional expression in Escherichia coli BL21(DE3); Homo sapiens [Ichikawa 1996, Marks 2000]
- functional expression in membranes of a Pichia pastoris enzyme-deficient double-null mutant strain, also lacking sterol glucosyltransferase activity; Gossypium arboreum [Hillig 2003]
- functional expression in Saccharomyces cerevisiae strain 334; Komagataella pastoris [Leipelt 2000]
- functional expression of 1 isozyme in Saccharomyces cerevisiae strain 334; Caenorhabditis elegans [Leipelt 2000]
- gene GlcT-1, DNA sequence determination and analysis, functional expression in enzyme-deficient GM-95 cells, expression as V5/His-tagged protein in GM95 cells; Drosophila melanogaster [Kohyama-Koganeya 2004]
- gene GluT-1 cloned from a human melanoma genetic library, transient overexpression in HL-60 and HL-60/ADR cells, induced resistance to DOX in HL-60 cells; Homo sapiens [Itoh 2003]
- overexpression in cancer cell lines selected for resistance to natural product chemotherapy, i.e. cell lines KB-3-1, KB-V.01, KB-V.1, KB-V1, KB-A.05, MCF-7, and MCF-7-AdrR, cell lines show different recombinant enzyme activity, which is higherin cells resistant to natural product anticancer agents, e.g. vinblastine and adriamycin, overview; Homo sapiens [Gouaze 2004]

Purification:
- partial from Golgi membranes; Rattus norvegicus [Marks 1999, Marks 2000]
- solubilization method; Sus scrofa, Rattus norvegicus [Durieux 1990, Marks 2000]

Renaturation:
- reconstitution of solubilized enzyme in detergent-free lipid vesicles; Rattus norvegicus, Sus scrofa [Marks 2000]

Application:
- drug development (the enzyme is an attractive target for drug development both in relation to lysosomal storage disorders (in particular Gaucher disease) and type2 diabetes); Homo sapiens [van den Berg 2015]
- medicine; Homo sapiens [Wu 1999, Marks 2000]
- medicine (GCS expression is significantly down-regulated in Alzheimer brain); Homo sapiens [Marks 2008]
- medicine (enzyme inhibition is a possible target for chemotherapeutic agents for a number of diseases, including cancer); Rattus norvegicus [Wu 1999, Marks 2000]
- medicine (it is shown that pharmacological lowering of glycosphingolipids, without significant reduction of ceramide, dramatically reverses insulin resistance in in vitro and in vivo models and may present a novel approach to the therapy of type 2 diabetes); Mus musculus [Aerts 2007]
- medicine (potential therapeutic target for inherited sphingolipidoses such as Gaucher, Fabry, and Tay-Sachs disease); Homo sapiens [Shayman 2000]
- medicine (results show that high level of GCS in leukemia cells is associated with multidrug resistance of these cells); Homo sapiens [Xie 2008]
- medicine (substrate inhibition therapy with Genz-112638 represents a viable alternate approach to enzyme therapy to treat the visceral pathology in Gaucher disease); Mus musculus [McEachern 2007]
- molecular biology (glucosylceramide is essential for MsDef1-mediated growth inhibition of Fusarium graminearum, but not for its pathogenicity); Fusarium graminearum [Ramamoorthy 2007]
- pharmacology (enzyme might be an attractive target for malarial chemotherapy); Plasmodium falciparum [Couto 2004]

Names used:
- ceramide glucosyltransferase; Canis lupus familiaris, Chlorocebus aethiops, Caenorhabditis elegans [Niimura 2010, Marza 2009, Nomura 2011]
- ceramide glycosyltransferase; Canis lupus familiaris, Chlorocebus sabaeus [Niimura 2010]
- cerebroside synthase; Raphanus sativus [Nakayama 1995]
- CGT; Cricetulus griseus, Caenorhabditis elegans [Saito 2002, Marza 2009]
- cgt-1; Caenorhabditis elegans [Nomura 2011]
- cgt-1 the Caenorhabditis elegans genome encodes three ceramide glucosyltransferase (CGT) genes Caenorhabditis elegans; Caenorhabditis elegans [Marza 2009]
- cgt-2; Caenorhabditis elegans [Nomura 2011]
- cgt-2 the Caenorhabditis elegans genome encodes three ceramide glucosyltransferase (CGT) genes Caenorhabditis elegans; Caenorhabditis elegans [Marza 2009]
- cgt-3; Caenorhabditis elegans [Nomura 2011]
- cgt-3 (isoforms with highest activity); Caenorhabditis elegans [Nomura 2011]
- cgt-3 the Caenorhabditis elegans genome encodes three ceramide glucosyltransferase (CGT) genes Caenorhabditis elegans; Caenorhabditis elegans [Marza 2009]
- GCS; Rattus norvegicus, Homo sapiens, Canis lupus familiaris, Mus musculus, Plasmodium falciparum, Gossypium arboreum, Fusarium graminearum [Paul 1996, Itoh 2003, Marks 1999, Wu 1999, Shayman 2000, Marks 2000, Marks 2001, Hillig 2005, Di Sano 2003, Couto 2004, Hillig 2003, Aerts 2007, Marks 2008, Li 2008, Xie 2008, Ramamoorthy 2007, Ruckhaeberle 2009, Gupta 2010, Patwardhan 2009, Wennekes 2009, Gupta 2012, Ghisaidoobe 2014, van den Berg 2015, Alam 2015, Ashe 2015]
- GCS; further papers [Chiu 2015]
- GCS1; Cryptococcus neoformans [Rittershaus 2006]
- GlcCer synthase; Mus musculus, Homo sapiens, Komagataella pastoris, Caenorhabditis elegans, Candida albicans [Chujor 1998, Itoh 2003, Leipelt 2000]
- GlcCerS; Homo sapiens [Crespo 2008]
- GlcT; Mus musculus, Cricetulus griseus, Danio rerio, Caenorhabditis elegans [Paul 1993, Hayashi 2005, Nomura 2011]
- GlcT-1; Drosophila melanogaster, Homo sapiens [Kohyama-Koganeya 2004, Gupta 2010, Kohyama-Koganeya 2011, Niino 2013]
- glucosylceramide synthase; Cricetulus griseus, Danio rerio, Homo sapiens, Plasmodium falciparum, Gossypium arboreum, Drosophila melanogaster, Mus musculus, Rattus norvegicus, Fusarium graminearum [Hayashi 2005, Hillig 2005, Di Sano 2003, Couto 2004, Hillig 2003, Kohyama-Koganeya 2004, Gouaze 2004, Aerts 2007, McEachern 2007, Boucheron 2005, Marks 2008, Li 2008, Dbaibo 2007, Xie 2008, Ramamoorthy 2007, Wennekes 2008, Crespo 2008, Ruckhaeberle 2009, Gupta 2010, Hisaki 2008, Patwardhan 2009, Wennekes 2009, Gupta 2012, Kohyama-Koganeya 2011, Ghisaidoobe 2014]
- glucosylceramide synthase; further papers [van den Berg 2015, Alam 2015, Ashe 2015, Chiu 2015]
- GluT; Canis lupus familiaris, Chlorocebus aethiops, Chlorocebus sabaeus [Niimura 2010]
- UDP-Glc:ceramide glucosyltransferase; Rattus norvegicus [Paul 1996]
- UDP-glucoase:ceramide glucosyltransferase; Mus musculus [Saadat 2010]
- UDP-glucose ceramide glucosyltransferase; Homo sapiens, Caenorhabditis elegans [Gupta 2010, Nomura 2011]
- UDP-glucose ceramide glycosyltransferase; Homo sapiens [Haynes 2012]
- UDP-glucose: ceramide glucosyltransferase; Homo sapiens [Niino 2013]
- UDP-glucose:ceramide glucosyltransferase; Mus musculus, Homo sapiens [Jennemann 2005, Boucheron 2005]
- Ugcg; Mus musculus, Homo sapiens, Caenorhabditis elegans [Jennemann 2005, Saadat 2010, Ruckhaeberle 2009, Gupta 2010, Haynes 2012, Nomura 2011, Wegner 2018]
- uridine diphosphate (UDP)-glucose:N-acylsphingosine D-glucosyltransferase; Caenorhabditis elegans [Nomura 2011]

Organism:
- isoform B; mutants without CGT; Caenorhabditis elegans [Marza 2009]
- isoform d; mutants without CGT; Caenorhabditis elegans [Marza 2009]
- mutants without CGT; Caenorhabditis elegans [Marza 2009]

References:
[Paul 1993] Paul, P.; Lutz, T.M.; Osborn, C.; Kyosseva, S.; Elbein, A.D.; Towbin, H.; Radominska, A.; Drake, R.R. Synthesis and characterization of a new class of inhibitors of membrane-associated UDP-glycosyltransferases (1993), J. Biol. Chem., 268, 12933-12938.
[Basu 1973] Basu, S.; Kaufman, B.; Roseman, S. Enzymatic synthesis of glucocerebroside by a glucosyltransferase from embryonic chicken brain (1973), J. Biol. Chem., 248, 1388-1394.
[Shukla 1990] Shukla, G.S.; Radin, N.S. Glucosyceramide synthase of mouse kidney: further characterization with an improved assay method (1990), Arch. Biochem. Biophys., 283, 372-378.
[Matsuo 1992] Matsuo, N.; Nomura, T.; Imokawa, G. A rapid and simple assay method for UDP-glucose:ceramide glucosyltransferase (1992), Biochim. Biophys. Acta, 1116, 97-103.
[Vunnam 1979] Vunnam, R.R.; Radin, N.S. Short chain ceramides as substrates for glucocerebroside synthetase. Differences between liver and brain enzymes (1979), Biochim. Biophys. Acta, 573, 73-82.
[Durieux 1990] Durieux, I.; Martel, M.B.; Got, R. Solubilization of UDPglucose-ceramide glucosyltransferase from the Golgi apparatus (1990), Biochim. Biophys. Acta, 1024, 263-266.
[Coste 1985] Coste, H.; Martel, M.B.; Azzar, G.; Got, R. UDPglucose-ceramide glucosyltransferase from porcine submaxillary glands is associated with the Golgi apparatus (1985), Biochim. Biophys. Acta, 814, 1-7.
[Nakayama 1995] Nakayama, M.; Kojima, M.; Ohnishi, M.; Ito, S. Enzymatic formation of plant cerebroside: properties of UDP-glucose:ceramide glucosyltransferase in radish seedlings (1995), Biosci. Biotechnol. Biochem., 59, 1882-1886.
[Ichikawa 1996] Ichikawa, S.; Sakiyama, H.; Suzuki, G.; Hidari, K.I.P.J.; Hirabayashi, Y. Expression cloning of a cDNA for human ceramide glucosyltransferase that catalyzes the first glycosylation step of glycosphingolipid synthesis (1996), Proc. Natl. Acad. Sci. USA, 93, 4638-4643.
[Paul 1996] Paul, P.; Kamisaka, Y.; Marks, D.L.; Pagano, R.E. Purification and characterization of UDP-glucose:ceramide glucosyltransferase from rat liver Golgi membranes (1996), J. Biol. Chem., 271, 2287-2293.
[Chujor 1998] Chujor, C.S.; Feingold, K.R.; Elias, P.M.; Holleran, W.M. Glucosylceramide synthase activity in murine epidermis: quantitation, localization, regulation, and requirement for barrier homeostasis (1998), J. Lipid Res., 39, 277-285.
[Ichikawa 1998] Ichikawa, S.; Hirabayashi, Y. Glucosylceramide synthase and glycosphingolipid synthesis (1998), Trends Cell Biol., 8, 198-202.
[Itoh 2003] Itoh, M.; Kitano, T.; Watanabe, M.; Kondo, T.; Yabu, T.; Taguchi, Y.; Iwai, K.; Tashima, M.; Uchiyama, T.; Okazaki, T. Possible role of ceramide as an indicator of chemoresistance: decrease of the ceramide content via activation of glucosylceramide synthase and sphingomyelin synthase in chemoresistant leukemia (2003), Clin. Cancer Res., 9, 415-423.
[Marks 1999] Marks, D.L.; Wu, K.; Paul, P.; Kamisaka, Y.; Watanabe, R.; Pagano, R.E. Oligomerization and topology of the Golgi membrane protein glucosylceramide synthase (1999), J. Biol. Chem., 274, 451-456.
[Wu 1999] Wu, K.; Marks, D.L.; Watanabe, R.; Paul, P.; Rajan, N.; Pagano, R.E. Histidine-193 of rat glucosylceramide synthase resides in a UDP-glucose-and inhibitor (D-threo-1-phenyl-2-decanoylamino-3-morpholinopropan-1-ol)-binding region: a biochemical and mutational study (1999), Biochem. J., 341, 395-400.
[Shayman 2000] Shayman, J.A.; Abe, A. Glucosylceramide synthase: assay and properties (2000), Methods Enzymol., 311, 42-49.
[Marks 2000] Marks, D.L.; Paul, P.; Kamisaka, Y.; Pagano, R.E. Methods for studying glucosylceramide synthase (2000), Methods Enzymol., 311, 50-59.
[Leipelt 2000] Leipelt, M.; Warnecke, D.C.; Hube, B.; Zahringer, U.; Heinz, E. Characterization of UDP-glucose: ceramide glucosyltransferases from different organisms (2000), Biochem. Soc. Trans., 28, 751-752.
[Marks 2001] Marks, D.L.; Dominguez, M.; Wu, K.; Pagano, R.E. Identification of active site residues in glucosylceramide synthase. A nucleotide-binding/catalytic motif conserved with processive beta-glycosyltransferases (2001), J. Biol. Chem., 276, 26492-26498.
[Saito 2002] Saito, M.; Fukushima, Y.; Tatsumi, K.; Bei, L.; Fujiki, Y.; Iwamori, M.; Igarashi, T.; Sakakihara, Y. Molecular cloning of Chinese hamster ceramide glucosyltransferase and its enhanced expression in peroxisome-defective mutant Z65 cells (2002), Arch. Biochem. Biophys., 403, 171-178.
[Hayashi 2005] Hayashi, Y.; Horibata, Y.; Sakaguchi, K.; Okino, N.; Ito, M. A sensitive and reproducible assay to measure the activity of glucosylceramide synthase and lactosylceramide synthase using HPLC and fluorescent substrates (2005), Anal. Biochem., 345, 181-186.
[Hillig 2005] Hillig, I.; Warnecke, D.; Heinz, E. An inhibitor of glucosylceramide synthase inhibits the human enzyme, but not enzymes from other organisms (2005), Biosci. Biotechnol. Biochem., 69, 1782-1785.
[Di Sano 2003] Di Sano, F.; Fazi, B.; Citro, G.; Lovat, P.E.; Cesareni, G.; Piacentini, M. Glucosylceramide synthase and its functional interaction with RTN-1C regulate chemotherapeutic-induced apoptosis in neuroepithelioma cells (2003), Cancer Res., 63, 3860-3865.
[Couto 2004] Couto, A.S.; Caffaro, C.; Uhrig, M.L.; Kimura, E.; Peres, V.J.; Merino, E.F.; Katzin, A.M.; Nishioka, M.; Nonami, H.; Erra-Balsells, R. Glycosphingolipids in Plasmodium falciparum. Presence of an active glucosylceramide synthase (2004), Eur. J. Biochem., 271, 2204-2214.
[Hillig 2003] Hillig, I.; Leipelt, M.; Ott, C.; Zahringer, U.; Warnecke, D.; Heinz, E. Formation of glucosylceramide and sterol glucoside by a UDP-glucose-dependent glucosylceramide synthase from cotton expressed in Pichia pastoris (2003), FEBS Lett., 553, 365-369.
[Kohyama-Koganeya 2004] Kohyama-Koganeya, A.; Sasamura, T.; Oshima, E.; Suzuki, E.; Nishihara, S.; Ueda, R.; Hirabayashi, Y. Drosophila glucosylceramide synthase: a negative regulator of cell death mediated by proapoptotic factors (2004), J. Biol. Chem., 279, 35995-36002.
[Gouaze 2004] Gouaze, V.; Yu, J.Y.; Bleicher, R.J.; Han, T.Y.; Liu, Y.Y.; Wang, H.; Gottesman, M.M.; Bitterman, A.; Giuliano, A.E.; Cabot, M.C. Overexpression of glucosylceramide synthase and P-glycoprotein in cancer cells selected for resistance to natural product chemotherapy (2004), Mol. Cancer Ther., 3, 633-639.
[Aerts 2007] Aerts, J.M.; Ottenhoff, R.; Powlson, A.S.; Grefhorst, A.; van Eijk, M.; Dubbelhuis, P.F.; Aten, J.; Kuipers, F.; Serlie, M.J.; Wennekes, T.; Sethi, J.K.; ORahilly, S.; Overkleeft, H.S. Pharmacological inhibition of glucosylceramide synthase enhances insulin sensitivity (2007), Diabetes, 56, 1341-1349.
[Rittershaus 2006] Rittershaus, P.C.; Kechichian, T.B.; Allegood, J.C.; Merrill, A.H.; Hennig, M.; Luberto, C.; Del Poeta, M. Glucosylceramide synthase is an essential regulator of pathogenicity of Cryptococcus neoformans (2006), J. Clin. Invest., 116, 1651-1659.
[McEachern 2007] McEachern, K.A.; Fung, J.; Komarnitsky, S.; Siegel, C.S.; Chuang, W.L.; Hutto, E.; Shayman, J.A.; Grabowski, G.A.; Aerts, J.M.; Cheng, S.H.; Copeland, D.P.; Marshall, J. A specific and potent inhibitor of glucosylceramide synthase for substrate inhibition therapy of Gaucher disease (2007), Mol. Genet. Metab., 91, 259-267.
[Jennemann 2005] Jennemann, R.; Sandhoff, R.; Wang, S.; Kiss, E.; Gretz, N.; Zuliani, C.; Martin-Villalba, A.; Jaeger, R.; Schorle, H.; Kenzelmann, M.; Bonrouhi, M.; Wiegandt, H.; Groene, H.J. Cell-specific deletion of glucosylceramide synthase in brain leads to severe neural defects after birth (2005), Proc. Natl. Acad. Sci. USA, 102, 12459-12464.
[Boucheron 2005] Boucheron, C.; Desvergnes, V.; Compain, P.; Martin, O.R.; Lavi, A.; Mackeen, M.; Wormald, M.; Dwek, R.; Butters, T.D. Design and synthesis of imino-sugar-based inhibitors of glucosylceramide synthase: the search for new therapeutic agents against Gaucher disease (2005), Tetrahedron, 16, 1747-1756.
[Marks 2008] Marks, N.; Berg, M.J.; Saito, M.; Saito, M. Glucosylceramide synthase decrease in frontal cortex of Alzheimer brain correlates with abnormal increase in endogenous ceramides: consequences to morphology and viability on enzyme suppression in cultured primary neurons (2008), Brain Res., 1191, 136-147.
[Li 2008] Li, H.; Liu, T.; Zhang, Y.; Favre, S.; Bello, C.; Vogel, P.; Butters, T.D.; Oikonomakos, N.G.; Marrot, J.; Bleriot, Y. New synthetic seven-membered 1-azasugars displaying potent inhibition towards glycosidases and glucosylceramide transferase (2008), ChemBioChem, 9, 253-260.
[Dbaibo 2007] Dbaibo, G.S.; Kfoury, Y.; Darwiche, N.; Panjarian, S.; Kozhaya, L.; Nasr, R.; Abdallah, M.; Hermine, O.; El-Sabban, M.; de The, H.; Bazarbachi, A. Arsenic trioxide induces accumulation of cytotoxic levels of ceramide in acute promyelocytic leukemia and adult T-cell leukemia/lymphoma cells through de novo ceramide synthesis and inhibition of glucosylceramide synthase activity (2007), Haematologica, 92, 753-762.
[Xie 2008] Xie, P.; Shen, Y.F.; Shi, Y.P.; Ge, S.M.; Gu, Z.H.; Wang, J.; Mu, H.J.; Zhang, B.; Qiao, W.Z.; Xie, K.M. Overexpression of glucosylceramide synthase in associated with multidrug resistance of leukemia cells (2008), Leuk. Res., 32, 475-480.
[Ramamoorthy 2007] Ramamoorthy, V.; Cahoon, E.B.; Li, J.; Thokala, M.; Minto, R.E.; Shah, D.M. Glucosylceramide synthase is essential for alfalfa defensin-mediated growth inhibition but not for pathogenicity of Fusarium graminearum (2007), Mol. Microbiol., 66, 771-786.
[Wennekes 2008] Wennekes, T.; Lang, B.; Leeman, M.; van der Marel, G.A.; Smits, E.; Weber, M.; van Wiltenburg, J.; Wolberg, M.; Aerts, J.M.; Overkleeft, H.S. Large-Scale Synthesis of the Glucosylceramide Synthase Inhibitor N-[5-(Adamantan-1-yl-methoxy)-pentyl]-1-deoxynojirimycin (2008), Org. Process Res. Dev., 12, 414-423.
[Saadat 2010] Saadat, L.; Dupree, J.L.; Kilkus, J.; Han, X.; Traka, M.; Proia, R.L.; Dawson, G.; Popko, B. Absence of oligodendroglial glucosylceramide synthesis does not result in CNS myelin abnormalities or alter the dysmyelinating phenotype of CGT-deficient mice (2010), Glia, 58, 391-398.
[Niimura 2010] Niimura, Y.; Moue, T.; Takahashi, N.; Nagai, K.I. Modification of sphingoglycolipids and sulfolipids in kidney cell lines under heat stress: Activation of monohexosylceramide synthesis as a ceramide scavenger (2010), Glycobiology, 20, 710-717.
[Crespo 2008] Crespo, P.M.; Silvestre, D.C.; Gil, G.A.; Maccioni, H.J.; Daniotti, J.L.; Caputto, B.L. c-Fos activates glucosylceramide synthase and glycolipid synthesis in PC12 cells (2008), J. Biol. Chem., 283, 31163-31171.
[Ruckhaeberle 2009] Ruckhaeberle, E.; Karn, T.; Hanker, L.; Gaetje, R.; Metzler, D.; Holtrich, U.; Kaufmann, M.; Rody, A. Prognostic relevance of glucosylceramide synthase (GCS) expression in breast cancer (2009), J. Cancer Res. Clin. Oncol., 135, 81-90.
[Marza 2009] Marza, E.; Simonsen, K.T.; Faergeman, N.J.; Lesa, G.M. Expression of ceramide glucosyltransferases, which are essential for glycosphingolipid synthesis, is only required in a small subset of C. elegans cells (2009), J. Cell Sci., 122, 822-833.
[Gupta 2010] Gupta, V.; Patwardhan, G.A.; Zhang, Q.J.; Cabot, M.C.; Jazwinski, S.M.; Liu, Y.Y. Direct quantitative determination of ceramide glycosylation in vivo: a new approach to evaluate cellular enzyme activity of glucosylceramide synthase (GlcT-1) (2010), J. Lipid Res., 51, 866-874.
[Hisaki 2008] Hisaki, H.; Okazaki, T.; Kubota, M.; Nakane, M.; Fujimaki, T.; Nakayama, H.; Nakagomi, T.; Tamura, A.; Masuda, H. L-PDMP improves glucosylceramide synthesis and behavior in rats with focal ischemia (2008), Neurol. Res., 30, 979-984.
[Patwardhan 2009] Patwardhan, G.; Zhang, Q.; Yin, D.; Gupta, V.; Bao, J.; Senkal, C.; Ogretmen, B.; Cabot, M.; Shah, G.; Sylvester, P.; Jazwinski, S.; Liu, Y. A new mixed-backbone oligonucleotide against glucosylceramide synthase sensitizes multidrug-resistant tumors to apoptosis (2009), PLoS ONE, 4, e6938.
[Wennekes 2009] Wennekes, T.; van den Berg, R.; Bonger, K.; Donker-Koopman, W.; Ghisaidoobe, A.; van der Marel, G.; Strijland, A.; Aerts, J.; Overkleeft, H. Synthesis and evaluation of dimeric lipophilic iminosugars as inhibitors of glucosylceramide metabolism (2009), Tetrahedron Asymmetry, 20, 836-846.
[Haynes 2012] Haynes, T.A.; Filippov, V.; Filippova, M.; Yang, J.; Zhang, K.; Duerksen-Hughes, P.J. DNA damage induces down-regulation of UDP-glucose ceramide glucosyltransferase, increases ceramide levels and triggers apoptosis in p53-deficient cancer cells (2012), Biochim. Biophys. Acta, 1821, 943-953.
[Nomura 2011] Nomura, K.H.; Murata, D.; Hayashi, Y.; Dejima, K.; Mizuguchi, S.; Kage-Nakadai, E.; Gengyo-Ando, K.; Mitani, S.; Hirabayashi, Y.; Ito, M.; Nomura, K. Ceramide glucosyltransferase of the nematode Caenorhabditis elegans is involved in oocyte formation and in early embryonic cell division (2011), Glycobiology, 21, 834-848.
[Gupta 2012] Gupta, V.; Bhinge, K.N.; Hosain, S.B.; Xiong, K.; Gu, X.; Shi, R.; Ho, M.Y.; Khoo, K.H.; Li, S.C.; Li, Y.T.; Ambudkar, S.V.; Jazwinski, S.M.; Liu, Y.Y. Ceramide glycosylation by glucosylceramide synthase selectively maintains the properties of breast cancer stem cells (2012), J. Biol. Chem., 287, 37195-37205.
[Kohyama-Koganeya 2011] Kohyama-Koganeya, A.; Nabetani, T.; Miura, M.; Hirabayashi, Y. Glucosylceramide synthase in the fat body controls energy metabolism in Drosophila (2011), J. Lipid Res., 52, 1392-1399.
[Ghisaidoobe 2014] Ghisaidoobe, A.T.; van den Berg, R.J.; Butt, S.S.; Strijland, A.; Donker-Koopman, W.E.; Scheij, S.; van den Nieuwendijk, A.M.; Koomen, G.J.; van Loevezijn, A.; Leemhuis, M.; Wennekes, T.; van der Stelt, M.; van der Marel, G.A.; van Boeckel, C.A.; Aerts, J.M.; Overkleeft, H.S. Identification and development of biphenyl substituted iminosugars as improved dual glucosylceramide synthase/neutral glucosylceramidase inhibitors (2014), J. Med. Chem., 57, 9096-9104.
[Niino 2013] Niino, S.; Nakamura, Y.; Hirabayashi, Y.; Nagano-Ito, M.; Ichikawa, S. A small molecule inhibitor of Bcl-2, HA14-1, also inhibits ceramide glucosyltransferase (2013), Biochem. Biophys. Res. Commun., 433, 170-174.
[van den Berg 2015] van den Berg, R.J.; van Rijssel, E.R.; Ferraz, M.J.; Houben, J.; Strijland, A.; Donker-Koopman, W.E.; Wennekes, T.; Bonger, K.M.; Ghisaidoobe, A.B.; Hoogendoorn, S.; van der Marel, G.A.; Codee, J.D.; Overkleeft, H.S.; Aerts, J.M. Synthesis and evaluation of hybrid structures composed of two glucosylceramide synthase inhibitors (2015), ChemMedChem, 10, 2042-2062.
[Alam 2015] Alam, S.; Fedier, A.; Kohler, R.S.; Jacob, F. Glucosylceramide synthase inhibitors differentially affect expression of glycosphingolipids (2015), Glycobiology, 25, 351-356.
[Ashe 2015] Ashe, K.M.; Budman, E.; Bangari, D.S.; Siegel, C.S.; Nietupski, J.B.; Wang, B.; Desnick, R.J.; Scheule, R.K.; Leonard, J.P.; Cheng, S.H.; Marshall, J. Efficacy of enzyme and substrate reduction therapy with a novel antagonist of glucosylceramide synthase for Fabry disease (2015), Mol. Med., 21, 389-399.
[Chiu 2015] Chiu, W.H.; Su, W.C.; Li, C.L.; Chen, C.L.; Lin, C.F. An increase in glucosylceramide synthase induces Bcl-xL-mediated cell survival in vinorelbine-resistant lung adenocarcinoma cells (2015), Oncotarget, 6, 20513-20524.
[Wegner 2018] Wegner, M.S.; Schoemel, N.; Gruber, L.; Oertel, S.B.; Kjellberg, M.A.; Mattjus, P.; Kurz, J.; Trautmann, S.; Peng, B.; Wegner, M.; Kaulich, M.; Ahrends, R.; Geisslinger, G.; Groesch, S. UDP-glucose ceramide glucosyltransferase activates AKT, promoted proliferation, and doxorubicin resistance in breast cancer cells (2018), Cell. Mol. Life Sci., 75, 3393-3410 .